Organism: Escherichia coli K-12 MG1655
Source: CoryneRegNet 7

Repressed targets (9):
- allA (b0505), ureidoglycolate lyase: site TTGGAATATTTTTCCAA, experimental (RegulonDB)
- allS (b0504), DNA-binding transcriptional activator AllS: site TTGGAAAAATATTCCAA, experimental (RegulonDB)
Operon starting at b0507
  - gcl (b0507), glyoxylate carboligase: site TTGGAAAAATTTTCCAA, experimental (RegulonDB)
  - hyi (b0508), hydroxypyruvate isomerase: experimental (RegulonDB)
  - glxR (b0509), tartronate semialdehyde reductase 2: experimental (RegulonDB)
  - ybbW (b0511), allantoin transporter: experimental (RegulonDB)
  - allB (b0512), allantoinase: experimental (RegulonDB)
  - ybbY (b0513), putative purine transporter: experimental (RegulonDB)
  - glxK (b0514), glycerate 2-kinase 2: experimental (RegulonDB)

Regulon: allR regulon
Regulator gene: b0506, DNA-binding transcriptional repressor AllR
